Pathway figure: Regulatory functions of HIF-1A and HIF-2A in M1 and M2 macrophages
Paper: The Dynamic Inflammatory Tissue Microenvironment: Signality and Disease Therapy by Biomaterials. Rani Mata, et al. Research (Wash D C). 2021;2021:4189516. PMC7879376, F2

Caption: Regulatory functions of HIF-1α and HIF-2α in M1 and M2 macrophages. HIF-1α modulates the glycolytic pathway of M1 macrophages and inflammatory cytokine production. HIF-2α regulates the alternatively activated M2 macrophages through activating arginase and oxidative phosphorylation.
